CircRNA ITCH: Insight Into Its Role and Clinical Application Prospect in Tumor and Non-Tumor Diseases
CircRNA ITCH: Insight Into Its Role and Clinical Application Prospect in Tumor and Non-Tumor Diseases. Tong Liu, et al. Front Genet. 2022;13:927541. PMC9335290, F2

Schematic diagram of anti-tumor mechanism of circ-ITCH. (A) via sponging miR-7, miR-17, miR-20a, miR-22-3p, and miR-214, circ-ITCH increases ITCH levels to inhibit Wnt signaling pathway in ESCC, CRC, LC, TNBC, PCa, HCC and GC; (B) via sponging miR-7, miR-14, miR-22, miR-145 and miR-224, circ-ITCH activate the inhibitory proteins (RASA1 and PTEN) of Erk and PI3K cascade to suppress the activation of these signaling pathway in BCa, OS, NPC and OC; (C) via sponging miR-17-5p, miR-421, miR-524, miR-660, miR-106a-5p, miR-224-5p, miR-93-5p and miR-199a-5p, circ-ITCH regulates cell cycle-related proteins to inhibit cell proliferation and promote cell apoptosis in PCa, OS, OSCC, HCC, ccRCC, CC, glioma, melanoma and GC; (D) Via sponging miR-184 and miR-199a-5p, circ-ITCH suppresses EMT process in HCC and GC; (E) In addition, circ-ITCH can directly regulate some proteins without specific target miRNAs. In a word, circ-ITCH plays an anti-tumor role by negatively regulating cell proliferation, invasion, migration, and positively regulating cell apoptosis.

Text mining of the figure suggests these Homo sapiens genes: CTNNB1, CDH2, CDH1, ITCH, PDCD4, HOXB13, PC, CCND1, BAX, MTOR, FOXK2, PTEN
